TRPV4 and TRPM8 signalling pathways relevant to the present study
Bidirectional TRP/L Type Ca2+ Channel/RyR/BKCa Molecular and Functional Signaloplex in Vascular Smooth Muscles. Dariia O. Dryn, et al. Biomolecules. 2023 May;13(5). PMC10216084, F8

Schematic representation of TRPV4 and TRPM8 signalling pathways relevant to the present study. Intracellular Ca2+ is released from the SR via the activation of two types of receptors/channels: IP3Rs and RyRs. GSK1016790A activates TRPV4 channels, causing an influx of Ca2+ and Na+ in PA myocytes. TRPV4 can induce Ca2+ release from the SR via stimulation of RyRs. At the same time, α-ARs, when activated by PhE, act through the Gq/11 signalling pathway, resulting in IP3-mediated Ca2+ release from the SR. Ca2+ sparks activate closely located BKCa channels, causing STOCs, membrane hyperpolarisation and, finally, vasorelaxation. Simultaneously with these events, the openings of TRPV4 channels depolarise the membrane, thus inducing voltage-dependent activation of CaL (not excluding the possible involvement of some other signalling pathways, such as store-operated Ca2+ entry (SOCE), the α1-AR-TRPC3/TRPC6 complex, etc.), which results in vessel depolarisation and contraction. Menthol activates SR and plasma membrane TRPM8 channels, initiating both Ca2+ release and Ca2+ influx in SM, as was shown in our previous study [13].

Automatic matches of the figure's words to Homo sapiens gene names (unchecked): TRPV4, TRPM8, C6, TRPC6, TRPC3
